Outer capsid protein VP4 (UniProt P11194, HMDBP14312); also called Hemagglutinin

Organism: Human rotavirus G4 strain VA70
Specific function: Spike-forming protein that mediates virion attachment to the host epithelial cell receptors and plays a major role in cell penetration, determination of host range restriction and virulence. Rotavirus attachment and entry into the host cell probably involves multiple sequential contacts between the outer capsid proteins VP4 and VP7, and the cell receptors. It is subsequently lost, together with VP7, following virus entry into the host cell. Following entry into the host cell, low intracellular or intravesicular Ca(2+) concentration probably causes the calcium-stabilized VP7 trimers to dissociate from the virion. This step is probably necessary for the membrane-disrupting entry step and the release of VP4, which is locked onto the virion by VP7. During the virus exit from the host cell, VP4 seems to be required to target the newly formed virions to the host cell lipid rafts.Forms the spike 'foot' and 'body' and acts as a membrane permeabilization protein that mediates release of viral particles from endosomal compartments into the cytoplasm. During entry, the part of VP5* that protrudes from the virus folds back on itself and reorganizes from a local dimer to a trimer. This reorganization may be linked to membrane penetration by exposing VP5* hydrophobic region. In integrin-dependent strains, VP5* targets the integrin heterodimer ITGA2/ITGB1 for cell attachment.Forms the head of the spikes and mediates the recognition of specific host cell surface glycans. It is the viral hemagglutinin and an important target of neutralizing antibodies. In sialic acid-dependent strains, VP8* binds to host cell sialic acid, most probably a ganglioside, providing the initial contact. In some other strains, VP8* mediates the attachment to histo-blood group antigens (HBGAs) for viral entry.
Domains: Rota_VP4_MID (PF17477), VP4_helical (PF17478)

Gene Ontology
Biological process: virion attachment to host cell; permeabilization of host organelle membrane involved in viral entry into host cell; viral entry via permeabilization of inner membrane
Cellular component: viral outer capsid; host cell plasma membrane; host cell endoplasmic reticulum-Golgi intermediate compartment; host cell rough endoplasmic reticulum; host cytoskeleton; membrane

References
PMID 16575520, PMID 2839714, PMID 3018754